One subsystem of Ankrah2021 - Genome scale metabolic model of Drosophila gut microbe Acetobacter fabarum (BioModels MODEL2002040002), a genome-scale metabolic model of Acetobacter fabarum: 2 reactions and 2 genes.

reaction | equation | compartment | EC | gene rule | PMID
Mannose-6-phosphate isomerase | D-Mannose 6-phosphate ⇌ D-Fructose 6-phosphate | cytoplasm | 5.3.1.8 | fig|1670660.4.peg.2316 | -
Phosphomannomutase | D-Mannose 6-phosphate ⇌ D-Mannose 1-phosphate | cytoplasm | 5.4.2.8 | HK20_01030 | -

Subsystem: GDP-Mannose Biosynthesis